MNXR155331: Coprostanol transport via bicarbonate countertransport

Reaction: coprostanol [side 1] + hydrogencarbonate [side 2] = coprostanol [side 2] + hydrogencarbonate [side 1]
Mass and charge balanced. Transport between compartments.
Compounds:
- coprostanol (MNXM1092729; chebi:89519), C27H48O, charge 0, SMILES CC(C)CCC[C@@H](C)[C@H]1CC[C@H]2[C@@H]3CC[C@@H]4C[C@@H](O)CC[C@]4(C)[C@H]3CC[C@]12C
- hydrogencarbonate (MNXM1094693; chebi:17544), CHO3, charge -1, SMILES [H]OC(=O)[O-]

The same reaction in each source database:
- BiGG COPROSTt (Coprostanol transport via bicarbonate countertransport): Bicarbonate [extracellular] + Coprostanol [cytosol] = Bicarbonate [cytosol] + Coprostanol [extracellular]
- VMH COPROSTt: Bicarbonate [cytosol] + Coprostanol [extracellular] => Bicarbonate [extracellular] + Coprostanol [cytosol]
